Organism: Vibrio atlanticus (strain LGP32) (Vibrio splendidus (strain Mel32))

Member: Elongation factor P, gene efp (VS_0244), UniProt B7VHR3
  Location: Cytoplasm
  Function: Involved in peptide bond synthesis. Alleviates ribosome stalling that occurs when 3 or more consecutive Pro residues or the sequence PPG is present in a protein, possibly by augmenting the peptidyl transferase activity of the ribosome. Modification of Lys-34 is required for alleviation.
  Evidence for the pathway: by sequence model
Member: Elongation factor protein EfpL, gene efpL (VS_1959), UniProt B7VGT7
  Location: Cytoplasm
  Function: Involved in peptide bond synthesis. Alleviates ribosome stalling at di-proline-containing sequences; in rare cases stalled nascent peptides lacking di-Pro can also be rescued.
  Evidence for the pathway: by sequence model

Pathway: polypeptide chain elongation (protein biosynthesis) in Vibrio atlanticus (strain LGP32) (Vibrio splendidus (strain Mel32)).
